Regulon: RirA regulon
Organism: Brucella melitensis 16M
Source: RegPrecise 3
Regulator type: Transcription factor
Regulation mode: repressor
Size: 16 genes in 8 operons
Method: comparative genomics reconstruction; positions are relative to the first gene's start codon
Biological process: Iron homeostasis
Effector: Iron ion, (Fe2+)
Regulator family: Rrf2
Regulator locus tag: BMEII0707
Regulog: RirA - Rhizobiales

Regulated operons:
- sufS2-sufB-sufC-sufD-sufS-PF01883. Site: CTTGAATTTTATTGGCAAA at -161 (score 4.1). Genes: sufS2 (BMEI1043): Cysteine desulfurase (EC 2.8.1.7); sufB (BMEI1042): ABC transporter involved in Fe-S cluster assembly, permease protein; sufC (BMEI1041): ABC transporter involved in Fe-S cluster assembly, ATP-binding protein; sufD (BMEI1040): ABC transporter involved in Fe-S cluster assembly, permease protein; sufS (BMEI1039): Cysteine desulfurase (EC 2.8.1.7), SufS subfamily; PF01883 (BMEI1038): PaaD-like protein (DUF59) involved in Fe-S cluster assembly.
- exbB-exbD. Site: CATGACTTGAAGTATCATA at -164 (score 4.5). Genes: exbB (BMEI0365): Ferric siderophore transport system, proton channel protein ExbB; exbD (BMEI0364): Ferric siderophore transport system, proton channel protein ExbD.
- fbpA-fbpB. Site: CCTGATCCATATACTCATG at -52 (score 4.2). Genes: fbpA (BMEII0584): Ferric iron ABC transporter, periplasmic protein; fbpB (BMEII0585): Ferric iron ABC transporter, permease protein.
- bfd-bfr. Site: CATGgaTATTtaAcTCATa at -345 (score 4.1). Genes: bfd (BMEII0705): Bacterioferritin ferredoxin; bfr (BMEII0704): bacterioferritin (Cytochrome B-1) (Cytochrome B-557).
- rirA. Site: GGTGAGAAAAGGTTTCATA at -183 (score 3.6). Genes: rirA (BMEII0707): Iron-responsive transcriptional repressor, Rrf2 family.
- frpB. Site: TATGAATGTATTAGTCATC at -261 (score 4.9). Genes: frpB (BMEII0105): Iron-regulated outer membrane receptor FrpB.
- BMEI0542. Site: CATGATTAACATAATCATG at -133 (score 5.1). Genes: BMEI0542: OMPA-like superfamily.
- fumC. Site: CTTGACATTTATATTCACA at -124 (score 4.5). Genes: fumC (BMEII1051): Fumarate hydratase class II (EC 4.2.1.2).
